A compound

Properties
- Sequence: (Light chain) ANAFLEELRP GSLERECKEE QCSFEEAREI FKDAERTKLF WISYSDGDQC ASSPCQNGGS CKDQLQSYIC FCLPAFEGRN CETHKDDQLI CVNENGGCEQ YCSDHTGTKR SCRCHEGYSL LADGVSCTPT VEYPCGKIPI LEKRNASKPQ GR (Heavy chain) IVGGKVCPKG ECPWQVLLLV NGAQLCGGTL INTIWVVSAA HCFDKIKNWR NLIAVLGEHD LSEHDGDEQS RRVAQVIIPS TYVPGTTNHD IALLRLHQPV VLTDHVVPLC LPERTFSERT LAFVRFSLVS GWGQLLDRGA TALELMVLNV PRLMTQDCLQ QSRKVGDSPN ITEYMFCAGY SDGSKDSCKG DSGGPHATHY RGTWYLTGIV SWGQGCATVG HFGVYTRVSQ YIEWLQKLMR SEPRPGVLLR APFP (Disulfide bridge: L135-H110)
- Type: Peptide
- Organism: Homo sapiens

Pathways
- Complement and coagulation cascades (map04610)

Networks
- Coagulation cascade (nt06514)

The compound described above: Coagulation factor VIIa
KEGG compound C03378

Comment
- Same as: D00172

Cross-references
- PubChem: 6213
